A scenario is the conversion of a defined substrate into a defined product. Each reaction list is pooled over the scenarios named above it and their alternative paths, so a single conversion may use only some of its reactions.

Scenario: Glutamate to Arginine (3 paths)
  H2O + N-Acetylornithine <=> Acetate + Ornithine (EC 3.5.1.14, 3.5.1.16)
  Ornithine + Carbamoylphosphate <=> Phosphate + H+ + Citrulline (EC 2.1.3.3)
  ATP + L-Aspartate + Citrulline <=> PPi + AMP + H+ + L-Argininosuccinate (EC 6.3.4.5)
  L-Argininosuccinate <=> L-Arginine + Fumarate (EC 4.3.2.1)
  2-Oxoglutarate + N-Acetylornithine <=> L-Glutamate + 2-Acetamido-5-oxopentanoate (EC 2.6.1.11)
  Acetyl-CoA + L-Glutamate <=> CoA + H+ + N-Acetyl-L-glutamate (EC 2.3.1.1)
  ATP + N-Acetyl-L-glutamate <=> ADP + n-acetylglutamyl-phosphate (EC 2.7.2.8)
  NADP + Phosphate + 2-Acetamido-5-oxopentanoate <=> NADPH + H+ + n-acetylglutamyl-phosphate (EC 1.2.1.38)
  L-Glutamate + N-Acetylornithine <=> Ornithine + N-Acetyl-L-glutamate (EC 2.3.1.35)

The SEED subsystem above is Arginine Biosynthesis extended.